# biotinidase
KEGG ortholog K01435
Symbol: BTD
EC: 3.5.1.12

[Reactions catalysed]
  Biocytin + H2O <=> Biotin + L-Lysine (R01077)

[Pathways]
  Biotin metabolism (map00780)
  Metabolic pathways (map01100)
  Vitamin digestion and absorption (map04977)

[Diseases]
  Biotinidase deficiency (H01182)

[Functional classification]
  Enzymes > 3. Hydrolases > 3.5  Acting on carbon-nitrogen bonds, other than peptide bonds > 3.5.1  In linear amides > 3.5.1.12  biotinidase

[Genes in model organisms]
  Homo sapiens (human): BTD
  Mus musculus (house mouse): Btd
  Rattus norvegicus (rat): Btd
  Danio rerio (zebrafish): btd

[Cross-references]
  GO: 0047708

[References]
  Cole H et al. Human serum biotinidase. cDNA cloning, sequence, and characterization. J Biol Chem 269:6566-70 (1994) PMID:7509806
  Zempleni J et al. Biotin. Biofactors 35:36-46 (2009) doi:10.1002/biof.8
  Zempleni J et al. Biotin and biotinidase deficiency. Expert Rev Endocrinol Metab 3:715-724 (2008) doi:10.1586/17446651.3.6.715
